Pathway figure: Anti-apoptotic pro-survival signaling mechanisms, termed the reperfusion injury salvage kinase (RISK) pathway, that have been proposed to protect the heart from reperfusion injury
Paper: REPERFUSION INJURY: DOES IT EXIST?. Garrett J. Gross, et al. J Mol Cell Cardiol. ;42(1):12-18. PMC1876792, F1

Caption: Schematic illustration of anti-apoptotic pro-survival signaling mechanisms, termed the reperfusion injury salvage kinase (RISK) pathway, that have been proposed to protect the heart from reperfusion injury. Reperfusion is believed to promote opening of the mitochondrial permeability transition pore, which induces both apoptotic and necrotic cell death due to the release of mitochondrial proteins and loss of ATP-generating capacity. Activation of G protein-coupled receptors (opioid and potentially adenosine receptors) or growth factor receptors during reperfusion is believed to initiate signaling mechanisms involving phosphatidyl inositol-3 kinase (PI-3k), akt, p42/p44 extracellular signal-regulated kinase (ERK), mammalian target of rapamycin (TOR), p70s6 kinase, and glycogen synthase kinase β (GSKβ) that prevents opening of the MPTP. It has been proposed that an isoform of the ATP sensitive potassium channel (KATP) may also be expressed in the mitochondria that regulates MPTP opening.
